Pyrilamine
Homo sapiens, Comparative Toxicogenomics Database, MeSH D011738

Pyrilamine results in decreased activity of protein:
- BCHE (PMID 236606)
- HRH1 (PMID 8111568)
- KNG1 (PMID 1371395)

Pyrilamine results in decreased susceptibility to protein:
- CXCL8 (PMID 7522859)

Pyrilamine binds to protein:
- HRH1 (PMID 1912125)

Pyrilamine affects the activity of protein:
- KCNH2 (PMID 16278312)

Pyrilamine analog binds to protein:
- SLC6A4 (PMID 11931612)

Interactions in context:
- HRH1 protein promotes the reaction [Pyrilamine results in decreased susceptibility to CXCL8 protein] (PMID 7522859)
- Pyrilamine inhibits the reaction [Histamine results in increased activity of F3 protein] (PMID 16009787)
- Pyrilamine inhibits the reaction [Histamine results in increased expression of F3] (PMID 16009787)
- Diphenhydramine inhibits the reaction [Pyrilamine binds to HRH1 protein] (PMID 1912125, 2419744)
- diphenylpyraline inhibits the reaction [Pyrilamine binds to HRH1 protein] (PMID 1912125)
- Guanosine Triphosphate analog affects the reaction [Histamine inhibits the reaction [Pyrilamine binds to HRH1 protein]] (PMID 2419744)
- Histamine inhibits the reaction [Pyrilamine binds to HRH1 protein] (PMID 2419744)
- Lipopolysaccharides promotes the reaction [Pyrilamine binds to HRH1 protein] (PMID 21255012)
- Promethazine inhibits the reaction [Pyrilamine binds to HRH1 protein] (PMID 1912125)
- Triprolidine inhibits the reaction [Pyrilamine binds to HRH1 protein] (PMID 1912125, 2419744)
- Pyrilamine inhibits the reaction [KCNH2 protein results in increased transport of Thallium] (PMID 21158687)
- Pyrilamine inhibits the reaction [Histamine results in increased phosphorylation of and results in increased activity of MAPK1 protein] (PMID 16009787)
- Pyrilamine inhibits the reaction [Histamine results in increased phosphorylation of and results in increased activity of MAPK3 protein] (PMID 16009787)
- Pyrilamine inhibits the reaction [SLC22A2 protein results in increased uptake of 4-(4-dimethylaminostyryl)-1-methylpyridinium] (PMID 21599003)
- Pyrilamine analog binds to and affects the activity of SLC6A3 protein (PMID 11931612)
